Organism: Homo sapiens
Specific function: Acts as a zinc-influx transporter (Potential). May be partly involved in the outbreak of schizophrenia.

Gene Ontology:
Biological process: zinc ion transport
Cellular component: integral to membrane
Molecular function: metal ion transmembrane transporter activity

Protein: Zinc transporter ZIP12 (gene SLC39A12, UniProt Q504Y0, HMDBP11945, locus 10p12.33); also called LIV-1 subfamily of ZIP zinc transporter 8, Solute carrier family 39 member 12, Zrt- and Irt-like protein 12, LZT-Hs8, ZIP-12